MNXR121388: reaction in the MetaNetX namespace

Reaction: avenate A = 2'-deoxymugineate + H2O
Mass and charge balanced.
Compounds:
- avenate A (MNXM167143; metacycM:CPD-19378), C12H21N2O8, charge -1, SMILES O=C([O-])C(O)CC[NH2+][C@@H](CC[NH2+][C@@H](CCO)C(=O)[O-])C(=O)[O-]
- 2'-deoxymugineate (MNXM727132; chebi:58487), C12H19N2O7, charge -1, SMILES O=C([O-])[C@H](CC[NH+]1CC[C@H]1C(=O)[O-])[NH2+]CC[C@H](O)C(=O)[O-]
- H2O (WATER; mnx:WATER), H2O, charge 0, SMILES [H]O[H]
EC numbers: 4.3.99; 4.3.99.-

The same reaction in each source database:
- MetaCyc RXN-18075: 2'-deoxymugineate + H2O => avenate A
- ModelSEED rxn45685: H2O + H+ + 2'-Deoxymugineic acid = Avenic acid A
